Organism: Baumannia cicadellinicola subsp. Homalodisca coagulata

Sub-pathway: L-histidine from 5-phospho-alpha-D-ribose 1-diphosphate
Step 1 of 9: ATP phosphoribosyltransferase, gene hisG (BCI_0405), UniProt Q1LT66, EC 2.4.2.17
  1-(5-phospho-beta-D-ribosyl)-ATP + diphosphate = 5-phospho-alpha-D-ribose 1-diphosphate + ATP [RHEA:18473]
  Cofactors: Mg(2+)
  Regulation: Feedback inhibited by histidine.
  Location: Cytoplasm
  Function: Catalyzes the condensation of ATP and 5-phosphoribose 1-diphosphate to form N'-(5'-phosphoribosyl)-ATP (PR-ATP). Has a crucial role in the pathway because the rate of histidine biosynthesis seems to be controlled primarily by regulation of HisG enzymatic activity.
  Evidence for the pathway: by sequence model
Step 4 of 9: 1-(5-phosphoribosyl)-5-[(5-phosphoribosylamino)methylideneamino] imidazole-4-carboxamide isomerase, gene hisA (BCI_0400), UniProt Q1LT71, EC 5.3.1.16
  1-(5-phospho-beta-D-ribosyl)-5-[(5-phospho-beta-D-ribosylamino)methylideneamino]imidazole-4-carboxamide = 5-[(5-phospho-1-deoxy-D-ribulos-1-ylimino)methylamino]-1-(5-phospho-beta-D-ribosyl)imidazole-4-carboxamide [RHEA:15469]
  Location: Cytoplasm
  Evidence for the pathway: by sequence model
Step 5 of 9: Imidazole glycerol phosphate synthase subunit HisF, gene hisF (BCI_0399), UniProt Q1LT72, EC 4.3.2.10
  5-[(5-phospho-1-deoxy-D-ribulos-1-ylimino)methylamino]-1-(5-phospho-beta-D-ribosyl)imidazole-4-carboxamide + L-glutamine = D-erythro-1-(imidazol-4-yl)glycerol 3-phosphate + 5-amino-1-(5-phospho-beta-D-ribosyl)imidazole-4-carboxamide + L-glutamate + H(+) [RHEA:24793]
  Location: Cytoplasm
  Function: IGPS catalyzes the conversion of PRFAR and glutamine to IGP, AICAR and glutamate. The HisF subunit catalyzes the cyclization activity that produces IGP and AICAR from PRFAR using the ammonia provided by the HisH subunit.
  Evidence for the pathway: by sequence model
Step 6 of 9: Histidine biosynthesis bifunctional protein HisB, gene hisB (BCI_0402), UniProt Q1LT69, EC 3.1.3.15, 4.2.1.19
  D-erythro-1-(imidazol-4-yl)glycerol 3-phosphate = 3-(imidazol-4-yl)-2-oxopropyl phosphate + H2O [RHEA:11040]
  L-histidinol phosphate + H2O = L-histidinol + phosphate [RHEA:14465]
  Cofactors: Mg(2+), Zn(2+)
  Location: Cytoplasm
  Evidence for the pathway: by sequence model
Step 7 of 9: Histidinol-phosphate aminotransferase, gene hisC (BCI_0403), UniProt Q1LT68, EC 2.6.1.9
  L-histidinol phosphate + 2-oxoglutarate = 3-(imidazol-4-yl)-2-oxopropyl phosphate + L-glutamate [RHEA:23744]
  Cofactors: pyridoxal 5'-phosphate
  Evidence for the pathway: by sequence model
Step 8 of 9: Histidine biosynthesis bifunctional protein HisB, gene hisB (BCI_0402), UniProt Q1LT69, EC 3.1.3.15, 4.2.1.19
  D-erythro-1-(imidazol-4-yl)glycerol 3-phosphate = 3-(imidazol-4-yl)-2-oxopropyl phosphate + H2O [RHEA:11040]
  L-histidinol phosphate + H2O = L-histidinol + phosphate [RHEA:14465]
  Cofactors: Mg(2+), Zn(2+)
  Location: Cytoplasm
  Evidence for the pathway: by sequence model

Pathway: L-histidine biosynthesis (amino-acid biosynthesis) in Baumannia cicadellinicola subsp. Homalodisca coagulata.
